Pathway figure: IFNG/STAT1 and IL-6/STAT3 or IL-6/NF-IL6 signaling pathway
Paper: Transcriptional Regulation of the Heat Shock Protein Genes by STAT Family Transcription Factors. Anastasis Stephanou, et al. Gene Expr. 1999;7(4-5-6):311-319. PMC6174665, F2
Possible Homo sapiens genes, matched automatically to the figure's text: IFNG, STAT3, STAT1

Caption: IFN-γ/STAT1 and IL-6/STAT3 or IL-6/NF-IL6 signaling pathway and Hsp gene activation and comparison to Type-I or Type-II acute-phase genes.
